Pathway: glycolysis
Organism: Thermotoga maritima (strain ATCC 43589 / DSM 3109 / JCM 10099 / NBRC 100826 / MSB8)

Class: Carbohydrate degradation

Sub-pathway: D-glyceraldehyde 3-phosphate and glycerone phosphate from D-glucose
Step 2 of 4: Glucose-6-phosphate isomerase, gene pgi (TM_1385), UniProt Q9X1A5, EC 5.3.1.9
  alpha-D-glucose 6-phosphate = beta-D-fructose 6-phosphate [RHEA:11816] PMID:33422670
  Regulation: Optimal activity is achieved when His-310 and Lys-422 are both present to open the sugar ring, and Glu-281 catalyzes the isomerization step (PubMed:33422670). Activity is decreased in the presence of the PGI inhibitor 6-phosphogluconate (PubMed:33422670).
  Location: Cytoplasm
  Function: Catalyzes the reversible isomerization of glucose-6-phosphate to fructose-6-phosphate. Does not have phosphomannose isomerase (PMI) activity. Isomerization proceeds through a cis-enediol-based mechanism.
  Evidence for the pathway: by sequence model
Step 3 of 4: ATP-dependent 6-phosphofructokinase, gene pfkA (TM_0209), UniProt Q9WY52, EC 2.7.1.11
  beta-D-fructose 6-phosphate + ATP = beta-D-fructose 1,6-bisphosphate + ADP + H(+) [RHEA:16109] PMID:11133978, PMID:11976749
  Cofactors: Mg(2+), Mn(2+), Fe(2+)
  Regulation: Allosterically activated by ADP and other diphosphonucleosides, and allosterically inhibited by phosphoenolpyruvate. Strongly inhibited by diphosphate, triphosphate and polyphosphate.
  Location: Cytoplasm
  Function: Catalyzes the phosphorylation of D-fructose 6-phosphate to fructose 1,6-bisphosphate by ATP, the first committing step of glycolysis.
  Evidence for the pathway: by sequence model
Step 3 of 4: Pyrophosphate--fructose 6-phosphate 1-phosphotransferase, gene pfp (TM_0289), UniProt Q9WYC5, EC 2.7.1.90
  beta-D-fructose 6-phosphate + diphosphate = beta-D-fructose 1,6-bisphosphate + phosphate + H(+) [RHEA:13613] PMID:11133978
  Cofactors: Mg(2+), Co(2+), Mn(2+), Ni(2+)
  Regulation: Non-allosteric.
  Location: Cytoplasm
  Function: Catalyzes the phosphorylation of D-fructose 6-phosphate, the first committing step of glycolysis. Uses inorganic phosphate (PPi) as phosphoryl donor instead of ATP like common ATP-dependent phosphofructokinases (ATP-PFKs), which renders the reaction reversible, and can thus function both in glycolysis and gluconeogenesis. Consistently, PPi-PFK can replace the enzymes of both the forward (ATP-PFK) and reverse (fructose-bisphosphatase (FBPase)) reactions.
  Evidence for the pathway: by sequence model

Sub-pathway: D-glyceraldehyde 3-phosphate from glycerone phosphate
Step 1 of 1: Bifunctional PGK/TIM, gene pgk/tpi (TM_0689), UniProt P36204, EC 2.7.2.3, 5.3.1.1
  (2R)-3-phosphoglycerate + ATP = (2R)-3-phospho-glyceroyl phosphate + ADP [RHEA:14801]
  D-glyceraldehyde 3-phosphate = dihydroxyacetone phosphate [RHEA:18585]
  Location: Cytoplasm

Sub-pathway: pyruvate from D-glyceraldehyde 3-phosphate
Step 1 of 5: Glyceraldehyde-3-phosphate dehydrogenase, gene gap (TM_0688), UniProt P17721, EC 1.2.1.12
  D-glyceraldehyde 3-phosphate + phosphate + NAD(+) = (2R)-3-phospho-glyceroyl phosphate + NADH + H(+) [RHEA:10300] PMID:2271518, PMID:8508805
  Location: Cytoplasm
  Evidence for the pathway: curator inference
Step 2 of 5: Bifunctional PGK/TIM, gene pgk/tpi (TM_0689), UniProt P36204, EC 2.7.2.3, 5.3.1.1
  (2R)-3-phosphoglycerate + ATP = (2R)-3-phospho-glyceroyl phosphate + ADP [RHEA:14801]
  D-glyceraldehyde 3-phosphate = dihydroxyacetone phosphate [RHEA:18585]
  Location: Cytoplasm
Step 3 of 5: Probable 2,3-bisphosphoglycerate-independent phosphoglycerate mutase, gene apgM (TM_1774), UniProt Q9X295, EC 5.4.2.12
  (2R)-2-phosphoglycerate = (2R)-3-phosphoglycerate [RHEA:15901]
  Function: Catalyzes the interconversion of 2-phosphoglycerate and 3-phosphoglycerate.
  Evidence for the pathway: by sequence model
Step 4 of 5: Enolase, gene eno (TM_0877), UniProt P42848, EC 4.2.1.11
  (2R)-2-phosphoglycerate => phosphoenolpyruvate + H2O [RHEA:10164] PMID:7757011
  Cofactors: Mg(2+)
  Regulation: Inhibited by fluoride and phosphate.
  Location: Cytoplasm. Secreted. Cell surface
  Evidence for the pathway: by sequence model
Step 5 of 5: Pyruvate kinase, gene pyk (TM_0208), UniProt Q9WY51, EC 2.7.1.40
  pyruvate + ATP = phosphoenolpyruvate + ADP + H(+) [RHEA:18157]
  Cofactors: a divalent metal cation
  Regulation: Allosterically activated by AMP and inhibited by ATP.
